Glycerol degradation via glycerol kinase pathway in Escherichia coli O157:H7

Class: Polyol metabolism

Sub-pathway: sn-glycerol 3-phosphate from glycerol
Step 1 of 1: Glycerol kinase, gene glpK (Z5471), UniProt P0A6F4, EC 2.7.1.30
  glycerol + ATP = sn-glycerol 3-phosphate + ADP + H(+) [RHEA:21644]
  Regulation: Activity of this regulatory enzyme is affected by several metabolites. Allosterically and non-competitively inhibited by fructose 1,6-bisphosphate (FBP) and unphosphorylated phosphocarrier protein EIIA-Glc (III-Glc), an integral component of the bacterial phosphotransferase (PTS) system.
  Function: Key enzyme in the regulation of glycerol uptake and metabolism. Catalyzes the phosphorylation of glycerol to yield sn-glycerol 3-phosphate.
  Evidence for the pathway: by sequence model

Sub-pathway: glycerone phosphate from sn-glycerol 3-phosphate (anaerobic route)
Step 1 of 1: Anaerobic glycerol-3-phosphate dehydrogenase subunit A, gene glpA (Z3499), UniProt P0A9C1, EC 1.1.5.3
  a quinone + sn-glycerol 3-phosphate = dihydroxyacetone phosphate + a quinol [RHEA:18977]
  Cofactors: FAD, FMN
  Location: Cell inner membrane; Peripheral membrane protein
Step 1 of 1: Anaerobic glycerol-3-phosphate dehydrogenase subunit B, gene glpB (Z3500), UniProt Q8XE13, EC 1.1.5.3
  a quinone + sn-glycerol 3-phosphate = dihydroxyacetone phosphate + a quinol [RHEA:18977]
  Cofactors: FMN
  Location: Cell inner membrane; Peripheral membrane protein
  Function: Conversion of glycerol 3-phosphate to dihydroxyacetone. Uses fumarate or nitrate as electron acceptor.
  Evidence for the pathway: by sequence model
Step 1 of 1: Anaerobic glycerol-3-phosphate dehydrogenase subunit C, gene glpC (Z3501), UniProt P0A997
  Location: Cell inner membrane; Peripheral membrane protein
  Function: Electron transfer protein; may also function as the membrane anchor for the GlpAB dimer.
